Enterobacterial common antigen biosynthesis in Escherichia coli O127:H6 (strain E2348/69 / EPEC)

Class: Bacterial outer membrane biogenesis

Member: TDP-N-acetylfucosamine:lipid II N-acetylfucosaminyltransferase, gene wecF (E2348C_4094), UniProt B7UNB1, EC 2.4.1.325
  beta-D-ManNAcA-(1->4)-alpha-D-GlcNAc-di-trans,octa-cis-undecaprenyl diphosphate + dTDP-4-acetamido-4,6-dideoxy-alpha-D-galactose = alpha-D-FucNAc4-(1->4)-beta-D-ManNAcA-(1->4)-D-GlcNAc-undecaprenyl diphosphate + dTDP + H(+) [RHEA:28759]
  Location: Cell inner membrane; Peripheral membrane protein
  Function: Catalyzes the synthesis of Und-PP-GlcNAc-ManNAcA-Fuc4NAc (Lipid III), the third lipid-linked intermediate involved in ECA synthesis.
  Evidence for the pathway: by sequence model
Member: UDP-N-acetyl-D-mannosaminuronic acid transferase, gene wecG (E2348C_4096), UniProt B7UNB3, EC 2.4.1.180
  UDP-N-acetyl-alpha-D-mannosaminouronate + N-acetyl-alpha-D-glucosaminyl-di-trans,octa-cis-undecaprenyl diphosphate = beta-D-ManNAcA-(1->4)-alpha-D-GlcNAc-di-trans,octa-cis-undecaprenyl diphosphate + UDP + H(+) [RHEA:28366]
  Evidence for the pathway: by sequence model
Member: Probable ECA polymerase, gene wzyE (E2348C_4095), UniProt B7UNB2
  Location: Cell inner membrane; Multi-pass membrane protein
  Function: Probably involved in the polymerization of enterobacterial common antigen (ECA) trisaccharide repeat units.
  Evidence for the pathway: by sequence model
